Peptidoglycan biosynthesis in Haemophilus influenzae (strain PittGG)

Class: Cell wall biogenesis

Member: D-alanine--D-alanine ligase, gene ddl (CGSHiGG_09360), UniProt A5UIR4, EC 6.3.2.4
  2 D-alanine + ATP = D-alanyl-D-alanine + ADP + phosphate + H(+) [RHEA:11224]
  Cofactors: Mg(2+), Mn(2+)
  Location: Cytoplasm
  Function: Cell wall formation.
  Evidence for the pathway: by sequence model
Member: Phospho-N-acetylmuramoyl-pentapeptide-transferase, gene mraY (CGSHiGG_09335), UniProt A5UIQ9, EC 2.7.8.13
  UDP-N-acetyl-alpha-D-muramoyl-L-alanyl-gamma-D-glutamyl-meso-2,6-diaminopimeloyl-D-alanyl-D-alanine + di-trans,octa-cis-undecaprenyl phosphate = di-trans,octa-cis-undecaprenyl diphospho-N-acetyl-alpha-D-muramoyl-L-alanyl-D-glutamyl-meso-2,6-diaminopimeloyl-D-alanyl-D-alanine + UMP [RHEA:28386]
  Cofactors: Mg(2+)
  Location: Cell inner membrane; Multi-pass membrane protein
  Evidence for the pathway: by sequence model
Member: UDP-N-acetylglucosamine 1-carboxyvinyltransferase, gene murA (CGSHiGG_09045), UniProt A5UIK7, EC 2.5.1.7
  phosphoenolpyruvate + UDP-N-acetyl-alpha-D-glucosamine = UDP-N-acetyl-3-O-(1-carboxyvinyl)-alpha-D-glucosamine + phosphate [RHEA:18681]
  Location: Cytoplasm
  Evidence for the pathway: by sequence model
Member: UDP-N-acetylmuramate--L-alanine ligase, gene murC (CGSHiGG_09355), UniProt A5UIR3, EC 6.3.2.8
  UDP-N-acetyl-alpha-D-muramate + L-alanine + ATP = UDP-N-acetyl-alpha-D-muramoyl-L-alanine + ADP + phosphate + H(+) [RHEA:23372]
  Location: Cytoplasm
  Evidence for the pathway: by sequence model
Member: UDP-N-acetylmuramoylalanine--D-glutamate ligase, gene murD (CGSHiGG_09340), UniProt A5UIR0, EC 6.3.2.9
  UDP-N-acetyl-alpha-D-muramoyl-L-alanine + D-glutamate + ATP = UDP-N-acetyl-alpha-D-muramoyl-L-alanyl-D-glutamate + ADP + phosphate + H(+) [RHEA:16429]
  Location: Cytoplasm
  Function: Cell wall formation. Catalyzes the addition of glutamate to the nucleotide precursor UDP-N-acetylmuramoyl-L-alanine (UMA).
  Evidence for the pathway: by sequence model
Member: UDP-N-acetylmuramoyl-L-alanyl-D-glutamate--2,6-diaminopimelate ligase, gene murE (CGSHiGG_09325), UniProt A5UIQ7, EC 6.3.2.13
  UDP-N-acetyl-alpha-D-muramoyl-L-alanyl-D-glutamate + meso-2,6-diaminopimelate + ATP = UDP-N-acetyl-alpha-D-muramoyl-L-alanyl-gamma-D-glutamyl-meso-2,6-diaminopimelate + ADP + phosphate + H(+) [RHEA:23676]
  Cofactors: Mg(2+)
  Location: Cytoplasm
  Function: Catalyzes the addition of meso-diaminopimelic acid to the nucleotide precursor UDP-N-acetylmuramoyl-L-alanyl-D-glutamate (UMAG) in the biosynthesis of bacterial cell-wall peptidoglycan.
  Evidence for the pathway: by sequence model
Member: UDP-N-acetylglucosamine--N-acetylmuramyl-(pentapeptide) pyrophosphoryl-undecaprenol N-acetylglucosamine transferase, gene murG (CGSHiGG_09350), UniProt A5UIR2, EC 2.4.1.227
  di-trans,octa-cis-undecaprenyl diphospho-N-acetyl-alpha-D-muramoyl-L-alanyl-D-glutamyl-meso-2,6-diaminopimeloyl-D-alanyl-D-alanine + UDP-N-acetyl-alpha-D-glucosamine = di-trans,octa-cis-undecaprenyl diphospho-[N-acetyl-alpha-D-glucosaminyl-(1->4)]-N-acetyl-alpha-D-muramoyl-L-alanyl-D-glutamyl-meso-2,6-diaminopimeloyl-D-alanyl-D-alanine + UDP + H(+) [RHEA:31227]
  Location: Cell inner membrane; Peripheral membrane protein; Cytoplasmic side
  Function: Cell wall formation. Catalyzes the transfer of a GlcNAc subunit on undecaprenyl-pyrophosphoryl-MurNAc-pentapeptide (lipid intermediate I) to form undecaprenyl-pyrophosphoryl-MurNAc-(pentapeptide)GlcNAc (lipid intermediate II).
  Evidence for the pathway: by sequence model
Member: Glutamate racemase, gene murI (CGSHiGG_02440), UniProt A5UFH0, EC 5.1.1.3
  L-glutamate = D-glutamate [RHEA:12813]
  Evidence for the pathway: by sequence model
